Relations between molecules in a Homo sapiens pathway from INOH.
Pathway Commons derived these pairs by rule from the database's reactions. Any PMIDs belong to those reactions, and may not test the pair. Where INOH names a whole class, such as kinases, every member is listed, tested or not.

GTP is consumed under control of GNAI1, GNAI2 [PMID 8774883]; RGS1, RGS10, RGS11, RGS12, RGS13, RGS14, RGS16, RGS17, RGS18, RGS19, RGS2, RGS20, RGS3, RGS4, RGS5, RGS6, RGS7, RGS8, RGS9 [PMID 8774883, 11604548].
GTP is used to produce GDP [PMID 8774883, 11604548, 15780592, 17097148, 17604717, 18466115 and 2 more].
Each of GNAI1, GNAI2 controls production of GDP [PMID 8774883].
Each of RGS1, RGS10, RGS11, RGS12, RGS13, RGS14, RGS16, RGS17, RGS18, RGS19, RGS2, RGS20, RGS3, RGS4, RGS5, RGS6, RGS7, RGS8, RGS9 controls production of GDP [PMID 8774883, 11604548].

Genes (21): GNAI1, GNAI2, RGS1, RGS10, RGS11, RGS12, RGS13, RGS14, RGS16, RGS17, RGS18, RGS19, RGS2, RGS20, RGS3, RGS4, RGS5, RGS6, RGS7, RGS8, RGS9
Small molecules (2): GDP; GTP

Pathway: Negative regulation of (G alpha i GDP-GTP exchange signaling) ( GPCR signaling (pertussis toxin) )